MNXR130479: beta-ketoacyl-[acyl-carrier-protein] synthase II

Reaction: CO2 (MNXM13) + 3-Oxo-oleoyl-[acyl-carrier protein] (MNXM166238) + acyl carrier protein = Palmitoleyl-[acyl-carrier protein] (MNXM168824) + Malonyl-[acyl-carrier protein] (MNXM731938)
Not balanced or not checked.
Compounds:
- CO2 (MNXM13; chebi:16526), CO2, charge 0, SMILES O=C=O
- 3-Oxo-oleoyl-[acyl-carrier protein] (MNXM166238; sabiorkM:26509)
- acyl carrier protein (named as in the source reaction)
- Palmitoleyl-[acyl-carrier protein] (MNXM168824; sabiorkM:26510)
- Malonyl-[acyl-carrier protein] (MNXM731938; sabiorkM:5446), C3H3O4*, charge 0, SMILES [*]OC(=O)CC(=O)O
EC numbers: 2.3.1.179 (beta-ketoacyl-[acyl-carrier-protein] synthase II); 2.3.1.41 (beta-ketoacyl-[acyl-carrier-protein] synthase I)

The same reaction in each source database:
- SABIO-RK 11401: Malonyl-[acyl-carrier protein] + Palmitoleyl-[acyl-carrier protein] = CO2 + Holo-[acyl-carrier protein] + 3-Oxo-oleoyl-[acyl-carrier protein]
